# Bikaverin
KEGG compound C10306

Properties:
Formula: C20H14O8
Exact mass: 382.0689
Mol weight: 382.32

Classification:
Phytochemical compounds > Polyketides > Pyrones > Naphthopyrones

Cross-references:
CAS: 33390-21-5
PubChem: 12492
ChEBI: 3096
KNApSAcK: C00002798
NIKKAJI: J19.756D
